MNXR203135: reaction in the MetaNetX namespace

Reaction: reduced [NADPH--hemoprotein reductase] (MNXM1090405) + cyclo(L-arginyl-tyrosyl) (MNXM1411700) + O2 (MNXM735438) = oxidized [NADPH--hemoprotein reductase] (MNXM1090406) + cyclo(L-arginyl-L-dehydrotyrosyl) (MNXM1411127) + 2 H2O (WATER)
Not balanced or not checked.
Compounds:
- reduced [NADPH--hemoprotein reductase] (MNXM1090405; rheaG:11964)
- cyclo(L-arginyl-tyrosyl) (MNXM1411700; chebi:231472), C15H22N5O3, charge 1, SMILES NC(=[NH2+])NCCC[C@@H]1NC(=O)C(CC2=CC=C(O)C=C2)NC1=O
- O2 (MNXM735438; chebi:15379), O2, charge 0, SMILES O=O
- oxidized [NADPH--hemoprotein reductase] (MNXM1090406; rheaG:11965)
- cyclo(L-arginyl-L-dehydrotyrosyl) (MNXM1411127; chebi:230544), C15H20N5O3, charge 1, SMILES NC(=[NH2+])NCCC[C@@H]1NC(=O)/C(=C/C2=CC=C(O)C=C2)NC1=O
- H2O (WATER; mnx:WATER), H2O, charge 0, SMILES [H]O[H]

The same reaction in each source database:
- Rhea 80207: cyclo(L-arginyl-tyrosyl) + reduced [NADPH--hemoprotein reductase] + O2 = cyclo(L-arginyl-L-dehydrotyrosyl) + oxidized [NADPH--hemoprotein reductase] + 2 H2O + H(+)
